Thiamine diphosphate biosynthesis in Dechloromonas aromatica (strain RCB)

Class: Cofactor biosynthesis

Member: Phosphomethylpyrimidine synthase, gene thiC (Daro_3921), UniProt Q478T2, EC 4.1.99.17
  5-amino-1-(5-phospho-beta-D-ribosyl)imidazole + S-adenosyl-L-methionine = 4-amino-2-methyl-5-(phosphooxymethyl)pyrimidine + CO + 5'-deoxyadenosine + formate + L-methionine + 3 H(+) [RHEA:24840]
  Cofactors: [4Fe-4S] cluster
  Evidence for the pathway: by sequence model
Member: Thiazole synthase, gene thiG (Daro_3861), UniProt Q478Z2, EC 2.8.1.10
  [ThiS sulfur-carrier protein]-C-terminal-Gly-aminoethanethioate + 2-iminoacetate + 1-deoxy-D-xylulose 5-phosphate = [ThiS sulfur-carrier protein]-C-terminal Gly-Gly + 2-[(2R,5Z)-2-carboxy-4-methylthiazol-5(2H)-ylidene]ethyl phosphate + 2 H2O + H(+) [RHEA:26297]
  Location: Cytoplasm
  Evidence for the pathway: by sequence model

Sub-pathway: thiamine phosphate from 4-amino-2-methyl-5-diphosphomethylpyrimidine and 4-methyl-5-(2-phosphoethyl)-thiazole
Step 1 of 1: Thiamine-phosphate synthase, gene thiE (Daro_3901), UniProt Q478V2, EC 2.5.1.3
  2-[(2R,5Z)-2-carboxy-4-methylthiazol-5(2H)-ylidene]ethyl phosphate + 4-amino-2-methyl-5-(diphosphooxymethyl)pyrimidine + 2 H(+) = thiamine phosphate + CO2 + diphosphate [RHEA:47844]
  2-(2-carboxy-4-methylthiazol-5-yl)ethyl phosphate + 4-amino-2-methyl-5-(diphosphooxymethyl)pyrimidine + 2 H(+) = thiamine phosphate + CO2 + diphosphate [RHEA:47848]
  4-methyl-5-(2-phosphooxyethyl)-thiazole + 4-amino-2-methyl-5-(diphosphooxymethyl)pyrimidine + H(+) = thiamine phosphate + diphosphate [RHEA:22328]
  Cofactors: Mg(2+)
  Function: Condenses 4-methyl-5-(beta-hydroxyethyl)thiazole monophosphate (THZ-P) and 2-methyl-4-amino-5-hydroxymethyl pyrimidine pyrophosphate (HMP-PP) to form thiamine monophosphate (TMP).
  Evidence for the pathway: by sequence model
